MNXR186541: ([Pyruvate, water dikinase] phosphate) phosphotransferase

Reaction: diphosphate (MNXM11) + Alcohol (MNXM730847) = Phosphate monoester (MNXM726555) + phosphate (MNXM9)
Not balanced or not checked.
Compounds:
- diphosphate (MNXM11; chebi:33019), HO7P2, charge -3, SMILES [H]OP(=O)([O-])OP(=O)([O-])[O-]
- Alcohol (MNXM730847; seedM:cpd00057), HO*, charge 0, SMILES [*]O[H]
- Phosphate monoester (MNXM726555; seedM:cpd11818), HO4P*, charge -1, SMILES [*]OP(=O)([O-])O[H]
- phosphate (MNXM9; chebi:43474), HO4P, charge -2, SMILES [H]OP(=O)([O-])[O-]
EC numbers: 2.7.4.28 (([Pyruvate, water dikinase] phosphate) phosphotransferase)

The same reaction in each source database:
- ModelSEED rxn45850: Phosphate + Phosphate monoester = PPi + Alcohol
